Proposed phenanthrene degradation pathway in the halophilic consortium CY-1
Salinity effect on the metabolic pathway and microbial function in phenanthrene degradation by a halophilic consortium. Chongyang Wang, et al. AMB Express. 2018;8:67. PMC5918149, F3

Proposed phenanthrene degradation pathway in the halophilic consortium CY-1. Compounds detected were shown in bound. Solid arrows indicate a single reaction while broken arrows represent two or more transformation steps

Candidate Homo sapiens genes, from OCR of the figure and alias matching: RHD
